Curated chemical-gene interactions, Comparative Toxicogenomics Database
Organism: Macaca fuscata

Effects on cell and tissue processes:
- the compound inhibits the reaction [Acetylcholine inhibits the reaction [Dinoprost results in increased positive regulation of vasoconstriction]], in Arteries (PMID 12675279)

Compound: Ketoconazole (MeSH D007654)
